Organism: Homo sapiens

Complexes listed under this subunit:
- [this subunit] x8 [PDB; PDB:9iud, PDB:1ypo, PDB:6tl7, PDB:6tla, PDB:7r8u, PDB:1ypu, PDB:7w5d, PDB:1ypq]

Subunit: OLR1